1-methyl-1-propanol (cpd24405) in ModelSEED biochemistry

formula C4H10O, charge 0, mass 74.0; SMILES CCC(C)O; InChIKey BTANRVKWQNVYAZ-UHFFFAOYSA-N

Synonyms: 1-methylpropyl alcohol; 2-butanol; 2-butyl alcohol; 2-hydroxybutane; CPD-326; butan-2-ol; butanol-2; butylene hydrate

MetaCyc CPD-326; ChEBI 35687

Formed in:
- NADPH + H+ + (Z)-2-buten-1-ol => NADP + 1-methyl-1-propanol (rxn35988, EC 1.1.1.71)
- NADH + H+ + (Z)-2-buten-1-ol => NAD + 1-methyl-1-propanol (rxn35989, EC 1.1.1.71)
Consumed in:
- NADP + 1-methyl-1-propanol <=> NADPH + H+ + Butanal (rxn35736, EC 1.1.1.71)
- NAD + 1-methyl-1-propanol <=> NADH + H+ + Butanal (rxn35737, EC 1.1.1.71)
- NADP + 1-methyl-1-propanol <=> NADPH + H+ + isobutanal (rxn36048, EC 1.1.1.71)
- NAD + 1-methyl-1-propanol <=> NADH + H+ + isobutanal (rxn36049, EC 1.1.1.71)
- NADP + 1-methyl-1-propanol <=> NADPH + 3 H+ + (Z)-but-2-enal (rxn36050, EC 1.1.1.71)
- NAD + 1-methyl-1-propanol <=> NADH + 3 H+ + (Z)-but-2-enal (rxn36051, EC 1.1.1.71)
- NADPH + O2 + H+ + 1-methyl-1-propanol => 2 H2O + NADP + 1-buten-3-ol (rxn41646)
- NAD + 1-methyl-1-propanol <=> NADH + H+ + MEK (rxn55715)